Kinetic measurements of one enzymatic reaction
Bos taurus: 5'-nucleotidase (EC 3.1.3.5), NT5E (Q05927). Source: Purification and properties of bovine liver plasma membrane 5' nucleotidase (PMID 6317380).
  - forward direction; tissue liver; pH 7.4, 37 °C; Vmax 6.833e-06 mol s^-1 g^-1, Km(UMP) 9.18e-05 M, concentration(UMP) 1e-05 to 0.001 M, concentration(unknown compound) 0.0925 mg/ml
  - forward direction; tissue liver; pH 7.4, 37 °C; concentration(UMP) 1e-05 to 0.001 M, Km(UMP) 7.45e-05 M, concentration(unknown compound) 0.0001 mg/ml, Vmax 0.004317 mol s^-1 g^-1
Drosophila melanogaster: enzyme, cN-IIIB (Q9W197). Source: Identification of Drosophila and human 7-methyl GMP-specific nucleotidases (PMID 23223233).
  - forward direction; rate law Michaelis-Menten; recombinant; pH 7.5, 25 °C; Km(UMP) 9.1e-05 M, concentration(UMP) 4e-06 to 0.003 M, kcat/Km(UMP) 3e+04 M^-1 s^-1, Vmax 6.667e-05 mol s^-1 g^-1, concentration(unknown compound) 1.38e-08 to 5.5e-08 M, kcat 2.3 s^-1
Escherichia coli: acid phosphatase (EC 3.1.3.2).
  - forward direction; rate law Michaelis-Menten; recombinant; pH 6, 37 °C; kcat 61 s^-1, kcat/Km(UMP) 4.1e+06 M^-1 s^-1, concentration(unknown compound) 1.42e-08 M, Km(UMP) 1.5e-05 M
Escherichia coli: 5'-nucleotidase (EC 3.1.3.5).
  - forward direction; rate law Michaelis-Menten; pH 7.5, 37 °C; concentration(Mn2+) 0.0005 M, kcat/Km(UMP) 5.18e+04 M^-1 s^-1, kcat 34.2 ± 0.97 s^-1, Vmax 0.001232 ± 3.5e-05 mol s^-1 g^-1, concentration(unknown compound) 0.00125 to 0.01 mg/ml, concentration(UMP) 5e-06 to 0.002 M, Km(UMP) 0.00066 ± 5e-05 M
Helicobacter pylori: 5'-nucleotidase (EC 3.1.3.5), hppA (Q6UC93). Source: The class C acid phosphatase of Helicobacter pylori is a 5' nucleotidase (PMID 14680961).
  - forward direction; activated by Cu2+; rate law Michaelis-Menten; recombinant; pH 5.2, 37 °C; Vmax 5e-06 mol s^-1 g^-1, Km(UMP) 0.00091 ± 3e-05 M, concentration(UMP) 2e-05 to 0.01 M, concentration(Cu2+) 0.0001 M
Homo sapiens: enzyme, NT5C3B (Q969T7). Source: Identification of Drosophila and human 7-methyl GMP-specific nucleotidases (PMID 23223233).
  - forward direction; rate law Michaelis-Menten; recombinant; pH 7.5, 37 °C; kcat 6.2 s^-1, concentration(unknown compound) 2.9e-08 to 2.51e-07 M, kcat/Km(UMP) 1e+04 M^-1 s^-1, concentration(UMP) 4e-06 to 0.003 M, Km(UMP) 0.000439 M, Vmax 0.0001783 mol s^-1 g^-1
Homo sapiens: 5'-nucleotidase (EC 3.1.3.5). Source: Human placental cytoplasmic 5'-nucleotidase. Kinetic properties and inhibition (PMID 3001058).
  - forward direction; tissue placenta; rate law Michaelis-Menten; pH 7.4, 37 °C; concentration(UMP) 5e-06 to 0.0001 M, Vmax 0.0005333 mol s^-1 g^-1, Km(UMP) 1.4e-05 M, concentration(unknown compound) 0.001 to 0.0167 mg/ml
Homo sapiens: pseudouridine 5'-phosphatase (EC 3.1.3.96), PUDP (Q08623). Source: HDHD1, which is often deleted in X-linked ichthyosis, encodes a pseudouridine-5'-phosphatase (PMID 20722631).
  - forward direction; tissue brain; cofactor Mg2+; recombinant; 30 °C; kcat/Km(UMP) 44 M^-1 s^-1, Km(UMP) 0.0094 M, kcat 0.41 s^-1, concentration(Mg2+) 0.001 M
Rattus norvegicus: 5'-nucleotidase (EC 3.1.3.5).
  - forward direction; rate law Michaelis-Menten; pH 6.5, 37 °C; Km(UMP) 0.006 M, concentration(Na+) 0.5 M, concentration(Mg2+) 0.05 M, Vmax 0.0003517 mol s^-1 g^-1
Salmonella typhimurium: acid phosphatase (EC 3.1.3.2), phoN (P26976). Source: Periplasmic phosphatases in salmonella typhimurium LT2 (PMID 6256351).
  - forward direction; rate law Michaelis-Menten; pH 5.5, 37 °C; concentration(UMP) 0 to 0.01 M, Km(UMP) 0.004 M
Salmonella typhimurium: acid phosphatase (EC 3.1.3.2), aphA (P58683). Source: Periplasmic phosphatases in salmonella typhimurium LT2 (PMID 6256351).
  - forward direction; rate law Substrate inhibition; pH 6.5, 37 °C; concentration(UMP) 0 to 0.01 M, Km(UMP) 0.0003 M

Reaction: H2O + UMP <-> Phosphate + Uridine (SABIO-RK)